Pediatric Pulmonary Hypertension: Definitions, Mechanisms, Diagnosis, and Treatment
Pediatric Pulmonary Hypertension: Definitions, Mechanisms, Diagnosis, and Treatment. Devashis Mukherjee, et al. Compr Physiol. ;11(3):2135-2190. PMC8289457, F6

A schematic representation of the BMPR2 signaling pathway. ActR, activin Receptor; Akt, protein kinase b; ALK, activin-like receptor; BMP, bone morphogenetic protein; BMPR, bone morphogenetic protein receptor; BRE, BMP response element; c-Src, proto-oncogene tyrosine-protein kinase Src; CLIC4, chloride intracellular channel 4; Dvl, disheveled; Erk, extracellular signal-regulated kinase; FKBP1A, FK binding protein 1A; GSK3-β, glycogen synthase kinase 3-β; ID, inhibitor of differentiation; JNK, c-Jun N-terminal kinase; LIMK, Lin11, Isl-1, and Mec-3 domain kinase; MAPK, mitogen-activated protein kinase; PI3K, phosphoinositide 3-kinase; PPARγ, peroxisome proliferator-activated receptor gamma; Rac1, Ras-related C3 botulinum toxin substrate 1; RAGE, receptor for advanced glycation end products; RhoA, Ras homolog gene family, member A; SMAD, mothers against decapentaplegic; SMURF, SMAD-specific E3 ubiquitin protein ligase; Tak1, transforming growth factor-β activated kinase 1; VEGFR3, vascular endothelial growth factor receptor 3. Modified, with permission, from Andruska, A et al., 2018 (). Licensed under CC-BY-4.0.

Text mining of the figure suggests these Homo sapiens genes: BMPR1B, ACTR1A, SMURF2, SMURF1, SMAD7, SMAD6, FKBP1A, ID1, ID2, ID3, BMPR2, RHOA, CLIC4, GSK3B, CTNNB1, RAC1
